Caption: The adenosinergic signalling pathway
Paper: Targeting CD39 as a Therapeutic for Cancer Immunotherapy. Zhongliang Li, et al. Expert Rev Mol Med. 2026;28(NA). PMC12935479, F1
Pathway figure: Targeting CD39 as a Therapeutic for Cancer Immunotherapy
